Relations of Homo sapiens MED20 in Comparative Toxicogenomics Database, through Pathway Commons
Gene-to-gene relations here were derived automatically, often by joining two papers through a shared chemical. They need not mean that one gene acts on the other.

MED20 has its expression controlled by INS [PMID 28628672].
MED20 is affected by 17beta-estradiol [PMID 16705744]; 3-isobutyl-1-methyl-7H-xanthine [PMID 28628672]; CGP 52608 [PMID 28238834]; N(alpha)-methyl-L-tryptophan [PMID 31054353]; Primycin [PMID 28916286]; aristolochic acid A [PMID 33212167]; bisphenol F [PMID 28628672]; butan-1-ol [PMID 29432896]; cadmium atom [PMID 23369406]; cisplatin [PMID 27392435]; dexamethasone [PMID 28628672]; doxorubicin [PMID 29803840]; ethanol [PMID 29432896]; ethyl methanesulfonate [PMID 23649840]; genistein [PMID 16705744]; indometacin [PMID 28628672]; ivermectin [PMID 32959892]; leflunomide [PMID 28988120]; nickel atom [PMID 23195993]; pentanal [PMID 26079696]; sunitinib [PMID 31533062]; temozolomide [PMID 31758290]; trichostatin A [PMID 28542535]; urethane [PMID 28818685]; valproic acid [PMID 23179753].
MED20 is affected by zoledronic acid [PMID 20977926].
MED20 is in a complex with RORA.